# Targets of HOT1

Organism: Saccharomyces cerevisiae S288C
Source: Saccharomyces Genome Database

Activated targets (3):
- STL1 (YDR536W), glucose-inactivated glycerol proton symporter STL1: cellular response to salt stress; electrophoretic mobility shift assay
- SPS100 (YHR139C), Sps100p: Northern assay, cellular response to salt stress
- GRE1 (YPL223C), Gre1p: Northern assay, cellular response to salt stress

Regulator gene: YMR172W, Hot1p
